Pathway: LPS lipid A biosynthesis
Organism: Staphylococcus aureus (strain NCTC 8325 / PS 47)

Class: Bacterial outer membrane biogenesis

Member: Bifunctional protein GlmU, gene glmU (SAOUHSC_00471), UniProt Q2G0S3, EC 2.7.7.23, 2.3.1.157
  alpha-D-glucosamine 1-phosphate + acetyl-CoA = N-acetyl-alpha-D-glucosamine 1-phosphate + CoA + H(+) [RHEA:13725]
  N-acetyl-alpha-D-glucosamine 1-phosphate + UTP + H(+) = UDP-N-acetyl-alpha-D-glucosamine + diphosphate [RHEA:13509]
  Cofactors: Mg(2+)
  Location: Cytoplasm
  Function: Catalyzes the last two sequential reactions in the de novo biosynthetic pathway for UDP-N-acetylglucosamine (UDP-GlcNAc). The C-terminal domain catalyzes the transfer of acetyl group from acetyl coenzyme A to glucosamine-1-phosphate (GlcN-1-P) to produce N-acetylglucosamine-1-phosphate (GlcNAc-1-P), which is converted into UDP-GlcNAc by the transfer of uridine 5-monophosphate (from uridine 5-triphosphate), a reaction catalyzed by the N-terminal domain.
  Evidence for the pathway: by sequence model
